HOXB-AS1 (Homo sapiens): relations recorded in Comparative Toxicogenomics Database

HOXB-AS1 is affected by 17beta-estradiol [PMID 31614463]; 2,2',5,5'-tetrachlorobiphenyl [PMID 36804509].